Berzins2022 - Crypthecodinium cohnii medium scale model (BioModels MODEL2112300001): Biosynthesis of unsaturated fatty acids
Organism: Crypthecodinium cohnii
6 reactions.

1. Stearoyl-CoA delta9-desaturase, EC 1.14.19.1
   Oxygen + 2 H+ + 2 Ferrocytochrome b5 + Stearoyl-CoA -> 2 H2O + Oleoyl-CoA + 2 Ferricytochrome b5  (cytoplasm)
   Rhea 19724; KEGG R02222
   Note: Included by getKEGGModelForOrganism (using HMMs)

2. palmitoyl-CoA,ferrocytochrome-b5:oxygen oxidoreductase (6,7 cis-dehydrogenating), EC 1.14.19.3
   Oxygen + 2 H+ + Palmitoyl-CoA + 2 Ferrocytochrome b5 -> 2 H2O + 2 Ferricytochrome b5 + Sapienoyl-CoA  (cytoplasm)
   KEGG R12172
   Note: Included by getKEGGModelForOrganism (using HMMs)

3. 3-oxoacyl-CoA synthase (18:0), EC 2.3.1.199
   Malonyl-CoA + Palmitoyl-CoA -> CoA + CO2 + 3-Oxostearoyl-CoA  (cytoplasm)
   KEGG R07758
   Note: Included by getKEGGModelForOrganism (using HMMs)

4. RE0581, EC 1.1.1.330
   NADPH + H+ + 3-Oxostearoyl-CoA -> NADP+ + 3-Hydroxyoctadecanoyl-CoA  (cytoplasm)
   KEGG R07759
   Note: Included by getKEGGModelForOrganism (using HMMs)

5. RE0582, EC 4.2.1.134
   3-Hydroxyoctadecanoyl-CoA -> H2O + (2E)-Octadecenoyl-CoA  (cytoplasm)
   KEGG R07760
   Note: Included by getKEGGModelForOrganism (using HMMs)

6. alpha-linolenoyl-CoA,ferrocytochrome b5:oxygen oxidoreductase (6,7 cis-dehydrogenating), EC 1.14.19.3
   Oxygen + 2 H+ + 2 Ferrocytochrome b5 + (9Z,12Z,15Z)-Octadecatrienoyl-CoA -> 2 H2O + 2 Ferricytochrome b5 + (6Z,9Z,12Z,15Z)-Octadecatetraenoyl-CoA  (cytoplasm)
   Rhea 47147; KEGG R07933
   Note: Included by getKEGGModelForOrganism (using HMMs)